Predicted human protein complexes, hu.MAP 2.0, confidence level 5 of 5 (1 is the highest)

Complex 06564: BCL2L2, TNIP3, BBC3, BMF
Complex 06565: ACOT13, STX16, VPS45, EHD3, GALE, EHD4, RBSN
Complex 06567: PPP2R5D, CYP4X1, PPFIA1, NF2
Complex 06568: BCAN, VCAN
Complex 06569: H2BC5, OARD1, PHIP, TMPO, CHD1
Complex 06576: ATAD3A, ATAD3B
Complex 06578: SPICE1, CEP295
Complex 06579: ADHFE1, YJEFN3, NPEPL1, ACMSD, ZNRF2, TENM3, WDR5B, RPIA, HAAO, DHH, PGD
Complex 06580: DPY19L3, CACNG4, RSPO3, THBS2
Complex 06583: GLRX5, CLPP
Complex 06584: APAF1, PLCB1, PKN3, DEF8
Complex 06589: BCL2L15, BCL2L11, BCL2L1, RHPN2, BCL2, TRMO
Complex 06595: PARVA, PARVG, LIMS1, TENM3, PARVB, CMAS, RSU1, ILK
Complex 06596: H2AC21, H2BC17, H2BC5, RSF1, H2AX, XPC
Complex 06597: SMARCC2, PHF10, CHD7
Complex 06599: CWC15, SYF2, ESS2
Complex 06606: SERPINA1, MAPKAPK5, ZNF468, APOA1, MAPK6, ZNF28, ZNF7
Complex 06607: RAP1B, HACL1, ACSF2
Complex 06608: TMEM167B, BZW2, MUL1
Complex 06609: C3orf62, CITED2, EP300, CCN2
Complex 06613: CALCOCO1, EPS15L1, CCDC32, CLINT1, KIF13A, AP2S1, GTSE1, AP2A2, ITSN2, SNX29, ITSN1, AP1S3, EPS15, REXO1, STON2, UTP25, AP2M1, BMP2K, AP2A1, REPS1, AAK1, NUMB, PJA2, SV2A
Complex 06621: CWF19L1, MINPP1, TMOD2, PRKDC, SFPQ, MSH2
Complex 06622: FAM83D, NFE2L3, FBXO22, BACH1, MAFK, HMMR, MAFB, MAFG
Complex 06624: UBE2S, RUSC1
Complex 06627: EHBP1L1, TRIM35, CHMP4A, CHMP2A, ROCK1, CHMP5, STMN4, VTA1
Complex 06628: MIEF1, MAOB, MAOA
Complex 06629: PRIM1, PRIM2, POLA1, POLA2, NOB1
Complex 06632: ALDOA, NLRP3, SMAD4, LHX4
Complex 06636: CRAMP1, MMS22L, BAHD1, GON4L, PHF14, MIER1, TONSL, H2BC1, H2AZ1
Complex 06637: ARRDC1, ZSWIM6, FEM1C, GLMN
Complex 06638: ITGB5, EDIL3, MFGE8
Complex 06641: BCL2L15, BCL2L11, BCL2L1, RHPN2, BCL2, TRMO, BAD
Complex 06643: CDKN2D, CDKN2B, CDKN2C, OGFRL1, CDKN2A, CDK4, CDK6
Complex 06644: HLA-DQB2, RNASE13
Complex 06645: RAB3GAP2, RAB3GAP1, SIRT2, MTDH, GPAM, SNN
Complex 06648: SECISBP2L, RACGAP1, SMNDC1, SHCBP1, KIF23, PSG9, PSG3
Complex 06650: APOBEC3B, HNRNPCL1, FAM120A, ELAVL2, ELAVL3, RBMS2, SUGP2, RO60, PUM2
Complex 06659: DCUN1D5, KANK4, TXN2, TLN2, TLN1, RGCC
Complex 06663: IL18RAP, PIGH, PIGA
Complex 06664: EPB41L4A, FOXK2, FOXK1, DVL2, DVL3, DVL1, NXN